lycopaoctaene synthase
Rhea reaction RHEA:58184

Enzyme classification: EC 2.5.1.148, lycopaoctaene synthase
Equation: 2 phytyl diphosphate + NADPH + H(+) = (14E,18E)-lycopadiene + 2 diphosphate + NADP(+)
Left side:
- 2 x phytyl diphosphate [phytyl diphosphate(3−)]: CHEBI:75434; formula C20H39O7P2, charge -3; SMILES C/C(=C\COP(=O)([O-])OP(=O)([O-])[O-])CCC[C@H](C)CCC[C@H](C)CCCC(C)C
- NADPH [NADPH(4−)]: CHEBI:57783; formula C21H26N7O17P3, charge -4; SMILES NC(=O)C1=CN([C@@H]2O[C@H](COP(=O)([O-])OP(=O)([O-])OC[C@H]3O[C@@H](n4cnc5c(N)ncnc54)[C@H](OP(=O)([O-])[O-])[C@@H]3O)[C@@H](O)[C@H]2O)C=CC1
- H(+) [hydron]: CHEBI:15378; formula H, charge 1; SMILES [H+]
Right side:
- (14E,18E)-lycopadiene: CHEBI:142539; formula C40H78, charge 0; SMILES C/C(=C\CC/C=C(\C)CCC[C@H](C)CCC[C@H](C)CCCC(C)C)CCC[C@H](C)CCC[C@H](C)CCCC(C)C
- NADP(+) [NADP(3−)]: CHEBI:58349; formula C21H25N7O17P3, charge -3; SMILES NC(=O)c1ccc[n+]([C@@H]2O[C@H](COP(=O)([O-])OP(=O)([O-])OC[C@H]3O[C@@H](n4cnc5c(N)ncnc54)[C@H](OP(=O)([O-])[O-])[C@@H]3O)[C@@H](O)[C@H]2O)c1
- 2 x diphosphate [diphosphate(3−)]: CHEBI:33019; formula HO7P2, charge -3; SMILES O=P([O-])([O-])OP(=O)([O-])O
Reaction SMILES (left to right): C/C(=C\COP(=O)([O-])OP(=O)([O-])[O-])CCC[C@H](C)CCC[C@H](C)CCCC(C)C.C/C(=C\COP(=O)([O-])OP(=O)([O-])[O-])CCC[C@H](C)CCC[C@H](C)CCCC(C)C.NC(=O)C1=CN([C@@H]2O[C@H](COP(=O)([O-])OP(=O)([O-])OC[C@H]3O[C@@H](N4C=NC5=C4N=CN=C5N)[C@H](OP(=O)([O-])[O-])[C@@H]3O)[C@@H](O)[C@H]2O)C=CC1.[H+]>>C/C(=C\CC/C=C(\C)CCC[C@H](C)CCC[C@H](C)CCCC(C)C)CCC[C@H](C)CCC[C@H](C)CCCC(C)C.O=P([O-])([O-])OP(=O)([O-])O.O=P([O-])([O-])OP(=O)([O-])O.NC(=O)C1=CC=C[N+]([C@@H]2O[C@H](COP(=O)([O-])OP(=O)([O-])OC[C@H]3O[C@@H](N4C=NC5=C4N=CN=C5N)[C@H](OP(=O)([O-])[O-])[C@@H]3O)[C@@H](O)[C@H]2O)=C1
Status: approved, chemically balanced.
Cross-references: MetaCyc RXN-19165

Literature: PMID:28813599, PMID:27050299
